prednylidene
Homo sapiens, Comparative Toxicogenomics Database, MeSH C036266

Prednylidene results in increased activity of protein:
- NR3C1, NR3C2 (PMID 15362971)
